MNXR179113: 2,3-dihydroxycinnamate 1,2-dioxygenase

Reaction: 2-Hydroxy-6-ketononatrienedioate = 2,3-dihydroxicinnamic acid + O2
Not balanced or not checked.

The same reaction in each source database:
- ModelSEED rxn30010 (2,3-dihydroxycinnamate 1,2-dioxygenase; DHCINDO): O2 + 2,3-dihydroxicinnamic acid = H+ + 2-Hydroxy-6-ketononatrienedioate
